Organism: Homo sapiens
Source: miRTarBase
Content: experimentally tested microRNA to target interactions; genes are those of the organism named

Weak evidence from HITS-CLIP, PMID 19536157 (1):
HACD4

Weak evidence from HITS-CLIP, PMID 21572407 (1):
- DBT (dihydrolipoamide branched chain transacylase E2)

Weak evidence from HITS-CLIP, PMID 23313552 (1):
- ZFP91 (ZFP91 zinc finger protein, atypical E3 ubiquitin ligase)

Weak evidence from HITS-CLIP, PMID 23824327 (2):
- TXNL4B (thioredoxin like 4B)
- POMGNT1 (protein O-linked mannose N-acetylglucosaminyltransferase 1 (beta 1,2-))

Weak evidence from HITS-CLIP, PMID 27418678 (5):
NMNAT2, ERBB3, EP300, ZC3H12D, GRIK2

Weak evidence from HITS-CLIP, PMID 28735896 (1):
- ITPA (inosine triphosphatase)

Weak evidence from PAR-CLIP, PMID 20371350 (2):
TGOLN2, RUNX3

Weak evidence from PAR-CLIP, PMID 21572407 (2):
ATG9A, GIGYF1

Weak evidence from PAR-CLIP, PMID 22012620 (1):
CLASP1

Weak evidence from PAR-CLIP, PMID 22100165 (1):
ACP3

Weak evidence from PAR-CLIP, PMID 23446348 (7):
DFFA, KCNE3, QSOX1, RAB3B, ZBTB47, ZFP30, ZNF799

Weak evidence from PAR-CLIP, PMID 23592263 (37):
ARL8A ASXL1 CAPN15 CCDC6 CCNY CXCL16 DDA1 DDX39B FTSJ3 FXR2 GXYLT2 HAAO HEMK1 ISCA1 KANSL1 KDM5C KMT5A LAMC1 MAZ MEF2D MID1IP1 NEDD9 PLA2G2C PPP6R1 RAB15
RAB7A RHOXF2B RTN4R RUSF1 SETD1B TEX261 TM9SF3 TP53 TRIM44 TXLNA UNC5B VSIR

Weak evidence from PAR-CLIP, PMID 26701625 (22):
- ARL4C (ARF like GTPase 4C)
- ASB16 (ankyrin repeat and SOCS box containing 16)
- C10orf95 (chromosome 10 open reading frame 95)
- CD276 (CD276 molecule)
- DCXR (dicarbonyl and L-xylulose reductase)
- DOT1L (DOT1 like histone lysine methyltransferase)
- GALNT10 (polypeptide N-acetylgalactosaminyltransferase 10)
- HOXA7 (homeobox A7)
- NAB2 (NGFI-A binding protein 2)
- NACC1 (nucleus accumbens associated 1)
- NLE1 (notchless homolog 1)
- PLD3 (phospholipase D family member 3)
- POLR2E (RNA polymerase II, I and III subunit E)
- RAB1B (RAB1B, member RAS oncogene family)
- SBK1 (SH3 domain binding kinase 1)
- SCAMP4 (secretory carrier membrane protein 4)
- SECISBP2L (SECIS binding protein 2 like)
- SOCS7 (suppressor of cytokine signaling 7)
- TMEM51 (transmembrane protein 51)
- TPM3 (tropomyosin 3)
- ZC3H7B (zinc finger CCCH-type containing 7B)
- ZNF251 (zinc finger protein 251)

Weak evidence from PAR-CLIP, PMID 27292025 (4):
RNF40, TLN1, GSTO1, OSTM1

microRNA: hsa-miR-6835-5p
